Regulator: DKK1 (dickkopf Wnt signaling pathway inhibitor 1)
Species: Homo sapiens
Database: CollecTRI2
Regulator class: other regulator or complex
Content: signed links from curated resources and from text mining of abstracts (ExTRI2); counts in brackets are statements of an increase or a decrease

Activated targets (5):
- EGR1 (early growth response 1): GOA; PMID 23164821
- KLF10 (KLF transcription factor 10): GOA; PMID 23164821
- NAB2 (NGFI-A binding protein 2): GOA; PMID 23164821
- CCND1 (cyclin D1): GOA; PMID 23164821
- FOS (Fos proto-oncogene, AP-1 transcription factor subunit): GOA; PMID 23164821
